NR1I3-RXRA complex
Homo sapiens, CORUM

The cytochrome P450 enzymes (CYPs) 2B and 3A subfamilies are the important enzymes involved in the oxidative metabolism of endogenous and exogenous compounds. Pregnane x receptor (PXR) and constitutive androstane receptor (CAR), which heterodimerize with retinoid x receptor (RXR), are the principal regulators of hepatic CYP3A and CYP2B gene expression, respectively (PMID: 19686701). The structure of the NR1I3-RXRA dimer was resolved by X-ray christallography (PMID: 15610735).

Synonyms: CAR-NR2B1 complex
Functions: nucleus; regulation of DNA-templated transcription; cellular response to hormone stimulus; cellular response to retinoic acid
Drugs: Using luciferase reporter assays in HepG2 cells, it was shown that alitretinoin (9-cis retinoic acid) activates transcription activity of the NR1I3(CAR)-RXRA complex (PMID: 19686701).
Cell line: in vitro
Purification: electrophoretic mobility shift assay
Reference: PMID 11502872

Subunits (2):
- NR1I3 (nuclear receptor subfamily 1 group I member 3): Nuclear receptor subfamily 1 group I member 3
- RXRA (retinoid X receptor alpha): Retinoic acid receptor RXR-alpha
